Pathway: heme O biosynthesis
Organism: Synechococcus sp. (strain JA-3-3Ab) (Cyanobacteria bacterium Yellowstone A-Prime)

Class: Porphyrin-containing compound metabolism

Sub-pathway: heme O from protoheme
Step 1 of 1: Protoheme IX farnesyltransferase, gene ctaB (CYA_1517), UniProt Q2JQK9, EC 2.5.1.141
  heme b + (2E,6E)-farnesyl diphosphate + H2O = Fe(II)-heme o + diphosphate [RHEA:28070]
  Location: Cell inner membrane; Multi-pass membrane protein
  Function: Converts heme B (protoheme IX) to heme O by substitution of the vinyl group on carbon 2 of heme B porphyrin ring with a hydroxyethyl farnesyl side group.
  Evidence for the pathway: by sequence model
